RHEA:50120: tetracosanoyl-CoA + taurine = N-tetracosanoyl-taurine + CoA + H(+)

Left side:
- tetracosanoyl-CoA [tetracosanoyl-CoA(4−)]: CHEBI:65052; formula C45H78N7O17P3S, charge -4; SMILES CCCCCCCCCCCCCCCCCCCCCCCC(=O)SCCNC(=O)CCNC(=O)[C@H](O)C(C)(C)COP(=O)([O-])OP(=O)([O-])OC[C@H]1O[C@@H](n2cnc3c(N)ncnc32)[C@H](O)[C@@H]1OP(=O)([O-])[O-]
- taurine [taurine zwitterion]: CHEBI:507393; formula C2H7NO3S, charge 0; SMILES [NH3+]CCS(=O)(=O)[O-]
Right side:
- N-tetracosanoyl-taurine [N-tetracosanoyltaurine(1−)]: CHEBI:132049; formula C26H52NO4S, charge -1; SMILES CCCCCCCCCCCCCCCCCCCCCCCC(=O)NCCS(=O)(=O)[O-]
- CoA [coenzyme A(4−)]: CHEBI:57287; formula C21H32N7O16P3S, charge -4; SMILES CC(C)(COP(=O)([O-])OP(=O)([O-])OC[C@H]1O[C@@H](n2cnc3c(N)ncnc32)[C@H](O)[C@@H]1OP(=O)([O-])[O-])[C@@H](O)C(=O)NCCC(=O)NCCS
- H(+) [hydron]: CHEBI:15378; formula H, charge 1; SMILES [H+]
Reaction SMILES (left to right): CCCCCCCCCCCCCCCCCCCCCCCC(=O)SCCNC(=O)CCNC(=O)[C@H](O)C(C)(C)COP(=O)([O-])OP(=O)([O-])OC[C@H]1O[C@@H](N2C=NC3=C2N=CN=C3N)[C@H](O)[C@@H]1OP(=O)([O-])[O-].[NH3+]CCS(=O)(=O)[O-]>>CCCCCCCCCCCCCCCCCCCCCCCC(=O)NCCS(=O)(=O)[O-].CC(C)(COP(=O)([O-])OP(=O)([O-])OC[C@H]1O[C@@H](N2C=NC3=C2N=CN=C3N)[C@H](O)[C@@H]1OP(=O)([O-])[O-])[C@@H](O)C(=O)NCCC(=O)NCCS.[H+]
Status: approved, chemically balanced.
Specific form of: a fatty acyl-CoA + taurine = an N-fatty acyl-taurine + CoA + H(+) (RHEA:50092)

Enzymes curated in Swiss-Prot (1 proteins, 1 organisms):
- Mus musculus (Mouse): Acnat1, Acyl-coenzyme A amino acid N-acyltransferase 1 (A2AKK5; experimental; PMID:17116739)

Literature: PMID:17116739
